Reaction: 3 tetradecanoyl-CoA + 6 octadecanoyl-CoA + 4 hexadecanoyl-CoA + 54 (9Z)-octadecenoyl-CoA + 131 hexadecenoyl-CoA + 2 Hexacosanoyl-CoA + 2 ergosterol = 2 ergosteryl ester + 200 CoA
Not balanced or not checked.
Compounds:
- tetradecanoyl-CoA (MNXM1104283; chebi:57385), C35H58N7O17P3S, charge -4, SMILES CCCCCCCCCCCCCC(=O)SCCNC(=O)CCNC(=O)[C@H](O)C(C)(C)COP(=O)([O-])OP(=O)([O-])OC[C@H]1O[C@@H](N2C=NC3=C2N=CN=C3N)[C@H](O)[C@@H]1OP(=O)([O-])[O-]
- octadecanoyl-CoA (MNXM1104352; chebi:57394), C39H66N7O17P3S, charge -4, SMILES CCCCCCCCCCCCCCCCCC(=O)SCCNC(=O)CCNC(=O)[C@H](O)C(C)(C)COP(=O)([O-])OP(=O)([O-])OC[C@H]1O[C@@H](N2C=NC3=C2N=CN=C3N)[C@H](O)[C@@H]1OP(=O)([O-])[O-]
- hexadecanoyl-CoA (MNXM1106160; chebi:57379), C37H62N7O17P3S, charge -4, SMILES CCCCCCCCCCCCCCCC(=O)SCCNC(=O)CCNC(=O)[C@H](O)C(C)(C)COP(=O)([O-])OP(=O)([O-])OC[C@H]1O[C@@H](N2C=NC3=C2N=CN=C3N)[C@H](O)[C@@H]1OP(=O)([O-])[O-]
- (9Z)-octadecenoyl-CoA (MNXM1364155; chebi:57387), C39H64N7O17P3S, charge -4, SMILES CCCCCCCC/C=C\CCCCCCCC(=O)SCCNC(=O)CCNC(=O)[C@H](O)C(C)(C)COP(=O)([O-])OP(=O)([O-])OC[C@H]1O[C@@H](N2C=NC3=C2N=CN=C3N)[C@H](O)[C@@H]1OP(=O)([O-])[O-]
- hexadecenoyl-CoA (MNXM56353; chebi:24549)
- Hexacosanoyl-CoA (MNXM727223; seedM:cpd15241)
- ergosterol (MNXM741449; chebi:16933), C28H44O, charge 0, SMILES CC(C)[C@@H](C)/C=C/[C@@H](C)[C@H]1CC[C@H]2C3=CC=C4C[C@@H](O)CC[C@]4(C)[C@H]3CC[C@]12C
- ergosteryl ester (MNXM5739; chebi:52320), C29H43O2*, charge 0, SMILES [*]C(=O)O[C@H]1CC[C@@]2(C)C(=CC=C3[C@@H]4CC[C@H]([C@H](C)/C=C/[C@H](C)C(C)C)[C@@]4(C)CC[C@@H]32)C1
- CoA (MNXM727276; chebi:57287), C21H32N7O16P3S, charge -4, SMILES CC(C)(COP(=O)([O-])OP(=O)([O-])OC[C@H]1O[C@@H](N2C=NC3=C2N=CN=C3N)[C@H](O)[C@@H]1OP(=O)([O-])[O-])[C@@H](O)C(=O)NCCC(=O)NCCS

The same reaction in each source database:
- ModelSEED: 0.02 Palmitoyl-CoA + 0.03 strcoa + 0.01 Ergosterol + 0.015 Myristoyl-CoA + 0.655 Hexadecenoyl-CoA + 0.01 Hexacosanoyl-CoA + 0.27 Octadecenoyl-CoA = CoA + 0.01 ergosterol-ester

Names: Acyl-CoA:ergosterol acyltransferase, yeast-specific; ERGSTAT_SC

Source identifiers: ModelSEED rxn13257
MetaNetX MNXR144834
